Pseudoecgonine (Homo sapiens): relations recorded in Recon X
The pairs below are inferred automatically from reactions and complexes. Any citations are for those, not for the pair itself.

Pseudoecgonine is produced from ecgonine [PMID 8572717].
Pseudoecgonine is used to produce Pseudoecgonyl-CoA [PMID 8572717]; adenosine 5'-monophosphate [PMID 8572717]; ecgonine [PMID 8572717].
Pseudoecgonine reacts with coenzyme A(4-) [PMID 8572717].